guanosine nucleotides degradation II

Source: MetaCyc pathway diagram

Processes:
1. GMP + H2O => guanosine + phosphate
   catalysed by: YrfG; 5'-nucleotidase (needs or is activated by Cu2+, Mg2+) (inhibited by adenosine, cyclic-GMP, phosphate, Pb2+, cyclic-AMP, Cd2+); cN-II
2. guanosine + H2O => guanine + D-ribofuranose
   catalysed by: guanosine deaminase; purine nucleosidase
3. H2O + guanine + H+ => ammonium + xanthine
   catalysed by: guanine deaminase (inhibited by adenine, allopurinol, p-chloromercuribenzoate, fluoride, guanosine, adenosine, lumazine); guanine deaminase; GuaD (needs or is activated by Zn2+) (inhibited by o-phenanthroline); guanine deaminase (inhibited by Zn2+); guanine deaminase (needs or is activated by Zn2+ [cytoplasm], Mn2+ [cytoplasm]) (inhibited by p-hydroxymercuribenzoate [cytoplasm], 5-amino-4-imidazolecarboxyamide [cytoplasm])
4. H2O + xanthine + NAD+ <=> NADH + urate + H+
   catalysed by: xanthine dehydrogenase (xanthine dehydrogenase α subunit, xanthine dehydrogenase β subunit, xanthine dehydrogenase γ subunit) (needs or is activated by MoO2-molybdopterin cofactor, FAD, an iron-sulfur cluster, Se0) (inhibited by hydrogen cyanide); At4G34890 (inhibited by potassium cyanide, allopurinol, p-hydroxymercuribenzoate); xanthine dehydrogenase; xanthine oxidase; XD; putative xanthine dehydrogenase (XdhC, XdhB, XdhA); XDH; xanthine oxidoreductase

Identifier: PWY-6606
